# Qing Hau Sau
KEGG compound C09538
Also called: Artemisinin

## Properties
Formula: C15H22O5
Exact mass: 282.1467
Mol weight: 282.33

## Classification
Lipids > PR  Prenol lipids > PR01 Isoprenoids > PR0103 C15 isoprenoids (sesquiterpenes) > PR010319 Eudesmane sesquiterpenoids
Phytochemical compounds > Terpenoids > Sesquiterpenoids (C15) > Others

## Comment
Same as: D02481

## Cross-references
CAS: 63968-64-9
PubChem: 11729
LIPIDMAPS: LMPR0103190003
KNApSAcK: C00003359
NIKKAJI: J86.051D
